# raffinose degradation locus of Bifidobacterium animalis subsp. animalis (PUL0138)

Experimentally studied polysaccharide utilization locus (dbCAN-PUL).
Substrate: raffinose
Direction: degradation
Organism: Bifidobacterium animalis subsp. animalis
Genome: CP028460, 1879108-1890055
Loci: CNCMI4602_1521-CNCMI4602_1527
Evidence: sequence homology analysis
PMID: 30306201
CAZyme families: GH36
Paper: Staying alive: growth and survival of Bifidobacterium animalis subsp. animalis under in vitro and in vivo conditions. 30306201, Appl Microbiol Biotechnol. 2018 Dec;102(24):10645-10663. doi: 10.1007/s00253-018-9413-7. Epub 2018 Oct 10.

Members of the Bifidobacterium genus are widely used as probiotics in fermented milk products. Bifidobacterium animalis subsp. animalis CNCM I-4602 grows and survives poorly in reconstituted skimmed milk (RSM). Availing of genome and transcriptome information, this poor growth and survival phenotype in milk was substantially improved by the addition of certain compounds, such as yeast extract, uric acid, glutathione, cysteine, ferrous sulfate, and a combination of magnesium sulfate and manganese sulfate. Carbohydrate utilization of CNCM I-4602 was also investigated, allowing the identification of several carbohydrate utilization gene clusters, and highlighting this strain's inability to utilize lactose, unlike the type strain of this subspecies, B. animalis subsp. animalis ATCC25527 and the B. animalis subsp. lactis subspecies. In addition, the ability of B. animalis subsp. animalis CNCM I-4602 to colonize a murine model was investigated, which showed that this strain persists in the murine gut for a period of at least 4 weeks. Associated in vivo transcriptome analysis revealed that, among other genes, a gene cluster encoding a predicted type IVb tight adherence (Tad) pilus was upregulated, indicating that this extracellular structure plays a role in the colonization/adaptation of the murine gastrointestinal tract by this strain.

Genes in order:

CNCMI4602_1521, 1-957 (+): hypothetical protein
CNCMI4602_1522, 1302-3194 (-): CAZyme, GH36
CNCMI4602_1523, 4113-5018 (-): transporter, TC 3.A.1.1.28
CNCMI4602_1524, 5024-6016 (-): transporter, TC 3.A.1.1.28
CNCMI4602_1525, 6050-7312 (-): transporter, TC 3.A.1.1.3
CNCMI4602_1526, 7493-8701 (+): transcription factor, DBD-SUPERFAMILY + 0044258
CNCMI4602_1527, 8726-10948 (-): CAZyme, GH36